# Clp regulon

Organism: Xanthomonas campestris pv. campestris str. 8004
Source: CollecTF

Activated targets (1):
- XC_3573: site AACGGTGCGCTTCACCGCACCC at NC_007086.1:4241631-4241652, EMSA, GUS reporter gene assay, PSSM site search, qRT-PCR [RNA], PMID 18175178

Regulator gene: Q4UZF6
